MNXR196633: xanthan acetylase (GumF)

Reaction: acetyl-CoA (MNXM1104266) + D-Man-beta-(1->4)-GlcA-beta-(1->2)-D-Man-alpha-(1->3)-D-Glc-beta-(1->4)-D-Glc-alpha-PP-Und (MNXM1371555) = CoA (MNXM727276) + D-Man-beta-(1->4)-GlcA-beta-(1->2)-6-O-acetyl-D-Man-alpha-(1->3)-D-Glc-beta-(1->4)-D-Glc-alpha-PP-Und (MNXM8499)
Mass and charge balanced.
Compounds:
- acetyl-CoA (MNXM1104266; chebi:57288), C23H34N7O17P3S, charge -4, SMILES CC(=O)SCCNC(=O)CCNC(=O)[C@H](O)C(C)(C)COP(=O)([O-])OP(=O)([O-])OC[C@H]1O[C@@H](N2C=NC3=C2N=CN=C3N)[C@H](O)[C@@H]1OP(=O)([O-])[O-]
- D-Man-beta-(1->4)-GlcA-beta-(1->2)-D-Man-alpha-(1->3)-D-Glc-beta-(1->4)-D-Glc-alpha-PP-Und (MNXM1371555; metacycM:CPD-12772), C85H137O33P2, charge -3, SMILES C/C=C(/C)CC/C=C(/C)CC/C=C(/C)CC/C=C(/C)CC/C=C(/C)CC/C=C(/C)CC/C=C(/C)CC/C=C(/C)CC/C=C(\C)CC/C=C(\C)CC/C=C(\C)COP(=O)([O-])OP(=O)([O-])O[C@H]1O[C@H](CO)[C@@H](O[C@@H]2O[C@H](CO)[C@@H](O)[C@H](O[C@H]3O[C@H](CO)[C@@H](O)[C@H](O)[C@@H]3O[C@@H]3O[C@H](C(=O)[O-])[C@@H](O[C@@H]4O[C@H](CO)[C@@H](O)[C@H](O)[C@@H]4O)[C@H](O)[C@H]3O)[C@H]2O)[C@H](O)[C@H]1O
- CoA (MNXM727276; chebi:57287), C21H32N7O16P3S, charge -4, SMILES CC(C)(COP(=O)([O-])OP(=O)([O-])OC[C@H]1O[C@@H](N2C=NC3=C2N=CN=C3N)[C@H](O)[C@@H]1OP(=O)([O-])[O-])[C@@H](O)C(=O)NCCC(=O)NCCS
- D-Man-beta-(1->4)-GlcA-beta-(1->2)-6-O-acetyl-D-Man-alpha-(1->3)-D-Glc-beta-(1->4)-D-Glc-alpha-PP-Und (MNXM8499; metacycM:CPD-12781), C87H139O34P2, charge -3, SMILES C/C=C(/C)CC/C=C(/C)CC/C=C(/C)CC/C=C(/C)CC/C=C(/C)CC/C=C(/C)CC/C=C(/C)CC/C=C(/C)CC/C=C(\C)CC/C=C(\C)CC/C=C(\C)COP(=O)([O-])OP(=O)([O-])O[C@H]1O[C@H](CO)[C@@H](O[C@@H]2O[C@H](CO)[C@@H](O)[C@H](O[C@H]3O[C@H](COC(C)=O)[C@@H](O)[C@H](O)[C@@H]3O[C@@H]3O[C@H](C(=O)[O-])[C@@H](O[C@@H]4O[C@H](CO)[C@@H](O)[C@H](O)[C@@H]4O)[C@H](O)[C@H]3O)[C@H]2O)[C@H](O)[C@H]1O

The same reaction in each source database:
- MetaCyc RXN-11800 (xanthan acetylase (GumF)): D-Man-beta-(1->4)-GlcA-beta-(1->2)-D-Man-alpha-(1->3)-D-Glc-beta-(1->4)-D-Glc-alpha-PP-Und + acetyl-CoA => D-Man-beta-(1->4)-GlcA-beta-(1->2)-6-O-acetyl-D-Man-alpha-(1->3)-D-Glc-beta-(1->4)-D-Glc-alpha-PP-Und + coenzyme A
